2-(phosphonomethyl)pentanedioic acid
Rattus norvegicus, Comparative Toxicogenomics Database, MeSH C402107

Effects on cell and tissue processes:
- 2-(phosphonomethyl)pentanedioic acid inhibits the reaction [Soman results in increased cell death], in Amygdala, Neurons (PMID 25825357)
- 2-(phosphonomethyl)pentanedioic acid inhibits the reaction [Soman results in increased cell death], in Entorhinal Cortex, Neurons (PMID 25825357)
- 2-(phosphonomethyl)pentanedioic acid inhibits the reaction [Soman results in increased cell death], in Piriform Cortex, Neurons (PMID 25825357)
